xanthohumol
Homo sapiens, Comparative Toxicogenomics Database, MeSH C104536

Xanthohumol results in increased expression of mRNA:
- GSTP1, GSTT1, HMOX1, NFE2L2, NQO1, TP53 (PMID 23085367)
- CYP1A1, CYP1A2, SULT1A1, UGT1A1 (PMID 22138251)
- ALPL, TFF1, VWF (PMID 16019205)
- BBC3 (PMID 35259468)

Xanthohumol results in increased expression of protein:
- GSTP1, GSTT1, HMOX1, NFE2L2, NQO1, TP53 (PMID 23085367)
- BAK1, TNFRSF10B (PMID 35229981)
- BBC3 (PMID 35259468)
- IL1B (PMID 31629901)

Xanthohumol results in decreased phosphorylation of protein:
- AKT1, AKT2, AKT3, MAPK11, MAPK12, MAPK14 (PMID 35229981)
- MAPK1, MAPK3 (PMID 26297991)
- FOXO3 (PMID 35259468)

Xanthohumol results in decreased expression of protein:
- CCNA2, CCNB1, CDK1 (PMID 35229981)
- ICAM1, PXN, S100A4 (PMID 23503627)
- BCL2 (PMID 15995977)
- ESR1 (PMID 32986415)
- MKI67 (PMID 35259468)

Xanthohumol results in decreased activity of protein:
- CASP3, MAPK1, MAPK3 (PMID 27317025)
- DIO2, DIO3 (PMID 30561685)
- NFKB1, RELA (PMID 32070777)
- CYP1A1 (PMID 23503627)
- PTGS2 (PMID 17590382)

Xanthohumol results in decreased expression of mRNA:
- NFKB1, PTGS2, RELA (PMID 32070777)
- GSTA1, SULT1A1 (PMID 22138251)
- IL6 (PMID 16019205)
- MMP9 (PMID 23562496)

Xanthohumol results in increased activity of protein:
- CASP3, CASP8, CASP9 (PMID 26297991)
- ALPL (PMID 16019205)
- CASP7 (PMID 30240731)
- NFE2L2 (PMID 23085367)

Xanthohumol results in increased cleavage of protein:
- CASP3, CASP8, CASP9, RIPK1 (PMID 35229981)
- PARP1 (PMID 15995977)

Xanthohumol results in increased phosphorylation of protein:
- MAPK1, MAPK3, MAPK8, MAPK9 (PMID 35229981)

Xanthohumol results in decreased expression of:
- BCL2, CCND1 (PMID 26297991)

Xanthohumol results in increased expression of:
- CDKN1A, TP53 (PMID 26297991)

Xanthohumol results in increased expression of alternative form:
- BCL2L11 (PMID 35229981)

Xanthohumol affects the localization of protein:
- NFE2L2 (PMID 23085367)

Interactions in context:
- xanthohumol binds to and results in decreased activity of ABCC5 protein (PMID 23978416)
- [xanthohumol binds to and results in decreased activity of ABCC5 protein] which results in decreased export of Hyaluronic Acid (PMID 23978416)
- xanthohumol inhibits the reaction [ABCC5 protein results in increased export of Hyaluronic Acid] (PMID 23978416)
- AKT1 protein modified form inhibits the reaction [xanthohumol results in increased expression of BBC3 protein] (PMID 35259468)
- BBC3 protein affects the reaction [xanthohumol results in increased cleavage of CASP3 protein] (PMID 35259468)
- BBC3 protein affects the reaction [xanthohumol results in increased cleavage of CASP9 protein] (PMID 35259468)
- FOXO3 protein affects the reaction [xanthohumol results in increased expression of BBC3 protein] (PMID 35259468)
- xanthohumol promotes the reaction [Cisplatin results in increased expression of BBC3 protein] (PMID 35259468)
- xanthohumol promotes the reaction [Pemetrexed results in increased expression of BBC3 protein] (PMID 35259468)
- FOXO3 protein affects the reaction [xanthohumol results in increased cleavage of CASP3 protein] (PMID 35259468)
- xanthohumol results in increased cleavage of and results in increased activity of CASP3 protein (PMID 15995977)
- xanthohumol results in increased cleavage of and results in increased activity of CASP7 protein (PMID 15995977)
- xanthohumol results in increased cleavage of and results in increased activity of CASP8 protein (PMID 15995977)
- xanthohumol results in increased cleavage of and results in increased activity of CASP9 protein (PMID 15995977)
- xanthohumol inhibits the reaction [CBR1 protein results in increased metabolism of Daunorubicin] (PMID 30849340)
- xanthohumol inhibits the reaction [CBR1 protein results in increased reduction of 2,3-hexanedione] (PMID 30849340)
- xanthohumol inhibits the reaction [CFTR protein results in increased export of Hyaluronic Acid] (PMID 23978416)
- xanthohumol results in decreased activity of and results in decreased phosphorylation of CREB1 protein (PMID 27317025)
- xanthohumol promotes the reaction [2-amino-1-methyl-6-phenylimidazo(4,5-b)pyridine results in increased expression of CYP1A1 mRNA] (PMID 22138251)
- xanthohumol inhibits the reaction [2-amino-3,8-dimethylimidazo(4,5-f)quinoxaline results in increased expression of CYP1A2 mRNA] (PMID 22138251)
- [xanthohumol results in decreased activity of DIO1 protein] which affects the metabolism of Triiodothyronine, Reverse (PMID 25962824)
- [xanthohumol results in decreased activity of DIO2 protein] which affects the metabolism of Thyroxine (PMID 25962824)
- [xanthohumol results in decreased activity of DIO3 protein] which affects the metabolism of Triiodothyronine (PMID 25962824)
- benzyloxycarbonylleucyl-leucyl-leucine aldehyde inhibits the reaction [xanthohumol results in decreased expression of ESR1 protein] (PMID 32986415)
- xanthohumol promotes the reaction [Estradiol results in decreased expression of ESR1 protein] (PMID 32986415)
- [xanthohumol co-treated with 2-amino-1-methyl-6-phenylimidazo(4,5-b)pyridine] results in increased expression of GSTA1 mRNA (PMID 22138251)
- [indole-3-carbinol co-treated with xanthohumol] results in increased expression of GSTP1 mRNA (PMID 32070777)
- [phenethyl isothiocyanate co-treated with xanthohumol] results in increased expression of GSTP1 mRNA (PMID 32070777)
- [phenethyl isothiocyanate co-treated with xanthohumol] results in increased expression of GSTP1 protein (PMID 32070777)
- [Resveratrol co-treated with xanthohumol] results in increased expression of GSTP1 mRNA (PMID 32070777)
- Acetylcysteine inhibits the reaction [xanthohumol results in increased expression of IL1B protein] (PMID 31629901)
- xanthohumol results in decreased expression of and results in decreased activity of MMP9 protein (PMID 23562496)
- xanthohumol results in decreased phosphorylation of and results in decreased activity of MYL2 protein (PMID 23503627)
- [xanthohumol co-treated with 2-amino-3,8-dimethylimidazo(4,5-f)quinoxaline] results in increased expression of NAT2 mRNA (PMID 22138251)
- [xanthohumol co-treated with phenethyl isothiocyanate] results in increased activity of NFE2L2 protein (PMID 32070777)
- [xanthohumol co-treated with phenethyl isothiocyanate] results in increased expression of and results in increased activity of NFE2L2 protein (PMID 32070777)
- [xanthohumol co-treated with phenethyl isothiocyanate] results in increased expression of NFE2L2 mRNA (PMID 32070777)
- [xanthohumol co-treated with Resveratrol] results in increased expression of NFE2L2 mRNA (PMID 32070777)
- [xanthohumol co-treated with Resveratrol] results in increased expression of NFE2L2 protein (PMID 32070777)
- [xanthohumol co-treated with phenethyl isothiocyanate] results in decreased expression of and results in decreased activity of NFKB1 protein (PMID 32070777)
- [xanthohumol co-treated with phenethyl isothiocyanate] results in decreased expression of NFKB1 mRNA (PMID 32070777)
- [xanthohumol co-treated with Resveratrol] results in decreased expression of NFKB1 mRNA (PMID 32070777)
- [indole-3-carbinol co-treated with xanthohumol] results in increased expression of NQO1 mRNA (PMID 32070777)
- [phenethyl isothiocyanate co-treated with xanthohumol] results in increased expression of NQO1 mRNA (PMID 32070777)
- [Resveratrol co-treated with xanthohumol] results in increased expression of NQO1 mRNA (PMID 32070777)
- [xanthohumol co-treated with phenethyl isothiocyanate] results in increased expression of NQO1 protein (PMID 32070777)
- [xanthohumol co-treated with indole-3-carbinol] results in decreased expression of PTGS2 mRNA (PMID 32070777)
- [xanthohumol co-treated with phenethyl isothiocyanate] results in decreased expression of PTGS2 mRNA (PMID 32070777)
- [xanthohumol co-treated with phenethyl isothiocyanate] results in decreased expression of PTGS2 protein (PMID 32070777)
- [xanthohumol co-treated with Resveratrol] results in decreased expression of PTGS2 mRNA (PMID 32070777)
- [indole-3-carbinol co-treated with xanthohumol] results in decreased activity of RELA protein (PMID 32070777)
- [indole-3-carbinol co-treated with xanthohumol] results in decreased expression of RELA mRNA (PMID 32070777)
- [phenethyl isothiocyanate co-treated with xanthohumol] results in decreased expression of and results in decreased activity of RELA protein (PMID 32070777)
- [phenethyl isothiocyanate co-treated with xanthohumol] results in decreased expression of RELA mRNA (PMID 32070777)
- [Resveratrol co-treated with xanthohumol] results in decreased activity of RELA protein (PMID 32070777)
- [Resveratrol co-treated with xanthohumol] results in decreased expression of RELA mRNA (PMID 32070777)
- xanthohumol inhibits the reaction [TNF protein results in increased expression of SELE protein] (PMID 23503627)
- xanthohumol promotes the reaction [2-amino-1-methyl-6-phenylimidazo(4,5-b)pyridine results in increased expression of UGT1A1 mRNA] (PMID 22138251)
- [xanthohumol co-treated with 2-amino-3,8-dimethylimidazo(4,5-f)quinoxaline] results in increased expression of UGT1A2 mRNA (PMID 22138251)

Effects on cell and tissue processes:
- Acetylcysteine inhibits the reaction [xanthohumol results in increased apoptotic process], in HL-60 Cells (PMID 31629901)
- BBC3 protein affects the reaction [Cisplatin promotes the reaction [xanthohumol results in increased apoptotic process]], in A549 Cells (PMID 35259468)
- BBC3 protein affects the reaction [Cisplatin promotes the reaction [xanthohumol results in increased apoptotic process]], in Lung, Cell Line, Tumor (PMID 35259468)
- BBC3 protein affects the reaction [Pemetrexed promotes the reaction [xanthohumol results in increased apoptotic process]], in A549 Cells (PMID 35259468)
- BBC3 protein affects the reaction [Pemetrexed promotes the reaction [xanthohumol results in increased apoptotic process]], in Lung, Cell Line, Tumor (PMID 35259468)
- BBC3 protein affects the reaction [xanthohumol results in increased apoptotic process], in A549 Cells (PMID 35259468)
- BBC3 protein affects the reaction [xanthohumol results in increased apoptotic process], in Lung, Cell Line, Tumor (PMID 35259468)
- Cisplatin promotes the reaction [xanthohumol results in increased apoptotic process], in A549 Cells (PMID 35259468)
- Cisplatin promotes the reaction [xanthohumol results in increased apoptotic process], in Lung, Cell Line, Tumor (PMID 35259468)
- FOXO3 protein affects the reaction [xanthohumol results in increased apoptotic process], in A549 Cells (PMID 35259468)
- FOXO3 protein affects the reaction [xanthohumol results in increased apoptotic process], in Lung, Cell Line, Tumor (PMID 35259468)
- Pemetrexed promotes the reaction [xanthohumol results in increased apoptotic process], in A549 Cells (PMID 35259468)
- Pemetrexed promotes the reaction [xanthohumol results in increased apoptotic process], in Lung, Cell Line, Tumor (PMID 35259468)
- xanthohumol analog results in increased apoptotic process, in Hepatic Stellate Cells, Cell Line, Transformed (PMID 26201061)
- xanthohumol results in increased apoptotic process, in Larynx, Cell Line, Tumor (PMID 26297991)
- xanthohumol results in increased apoptotic process, in Hepatic Stellate Cells, Cell Line, Transformed (PMID 26201061)
- xanthohumol results in increased apoptotic process, in Lung, Cell Line, Tumor (PMID 27317025, 35259468)
- xanthohumol results in increased apoptotic process, in Thyroid Gland, Cell Line, Tumor (PMID 30240731)
- xanthohumol results in increased apoptotic process, in HL-60 Cells (PMID 31629901)
- xanthohumol results in increased apoptotic process, in A549 Cells (PMID 35259468)
- xanthohumol inhibits the reaction [ABCC5 protein results in increased carbohydrate export], in Fibroblasts, Cells, Cultured (PMID 23978416)
- xanthohumol inhibits the reaction [ABCC5 protein results in increased carbohydrate export], in Breast, Epithelial Cells, Tumor Cells, Cultured (PMID 23978416)
- xanthohumol inhibits the reaction [CFTR protein results in increased carbohydrate export], in Breast, Epithelial Cells, Tumor Cells, Cultured (PMID 23978416)
- xanthohumol analog results in increased cell death, in Hepatic Stellate Cells, Cell Line, Transformed (PMID 26201061)
- xanthohumol affects cell migration, in Lymphatic System, Endothelial Cells, Cell Line (PMID 23503627)
- xanthohumol analog results in decreased cell population proliferation, in Hepatic Stellate Cells, Cell Line, Transformed (PMID 26201061)
- [xanthohumol co-treated with phenethyl isothiocyanate] results in decreased cell population proliferation, in Pancreas, Cell Line, Tumor (PMID 32070777)
- xanthohumol results in decreased cell population proliferation, in Larynx, Cell Line, Tumor (PMID 26297991)
- xanthohumol results in decreased cell population proliferation, in Hepatic Stellate Cells, Cell Line, Transformed (PMID 26201061)
- xanthohumol results in decreased cell population proliferation, in Lung, Cell Line, Tumor (PMID 27317025)
- xanthohumol results in decreased cell population proliferation, in Thyroid Gland, Cell Line, Tumor (PMID 30240731)
- xanthohumol results in decreased cell-substrate adhesion, in A549 Cells (PMID 35259468)
- xanthohumol results in decreased cell-substrate adhesion, in Lung, Cell Line, Tumor (PMID 35259468)
- Acetylcysteine inhibits the reaction [xanthohumol results in decreased cellular metabolic process], in HL-60 Cells (PMID 31629901)
- BBC3 protein affects the reaction [xanthohumol results in decreased cellular metabolic process], in A549 Cells (PMID 35259468)
- BBC3 protein affects the reaction [xanthohumol results in decreased cellular metabolic process], in Lung, Cell Line, Tumor (PMID 35259468)
- Cisplatin promotes the reaction [xanthohumol results in decreased cellular metabolic process], in A549 Cells (PMID 35259468)
- Cisplatin promotes the reaction [xanthohumol results in decreased cellular metabolic process], in Lung, Cell Line, Tumor (PMID 35259468)
- Pemetrexed promotes the reaction [xanthohumol results in decreased cellular metabolic process], in A549 Cells (PMID 35259468)
- Pemetrexed promotes the reaction [xanthohumol results in decreased cellular metabolic process], in Lung, Cell Line, Tumor (PMID 35259468)
- [xanthohumol co-treated with phenethyl isothiocyanate] results in decreased cellular metabolic process, in Pancreas, Cell Line, Tumor (PMID 32070777)
- [xanthohumol co-treated with Resveratrol] results in decreased cellular metabolic process, in Pancreas, Cell Line, Tumor (PMID 32070777)
- xanthohumol promotes the reaction [Cisplatin results in decreased cellular metabolic process], in A549 Cells (PMID 35259468)
- xanthohumol promotes the reaction [Cisplatin results in decreased cellular metabolic process], in Lung, Cell Line, Tumor (PMID 35259468)
- xanthohumol promotes the reaction [Pemetrexed results in decreased cellular metabolic process], in A549 Cells (PMID 35259468)
- xanthohumol promotes the reaction [Pemetrexed results in decreased cellular metabolic process], in Lung, Cell Line, Tumor (PMID 35259468)
- xanthohumol results in decreased cellular metabolic process, in Pancreas, Cell Line, Tumor (PMID 32070777)
- xanthohumol results in decreased cellular metabolic process, in HL-60 Cells (PMID 31629901)
- xanthohumol results in decreased cellular metabolic process, in A549 Cells (PMID 35259468)
- xanthohumol results in decreased cellular metabolic process, in Lung, Cell Line, Tumor (PMID 35259468)
- xanthohumol results in increased cellular response to DNA damage stimulus, in Thyroid Gland, Cell Line, Tumor (PMID 30240731)
- xanthohumol affects epithelial to mesenchymal transition, in Lymphatic System, Endothelial Cells, Cell Line (PMID 23503627)
- [xanthohumol affects mitotic cell cycle process] which results in decreased G0 to G1 transition, in Pancreas, Cell Line, Tumor (PMID 32070777)
- [[xanthohumol co-treated with Resveratrol] affects mitotic cell cycle process] which results in decreased G0 to G1 transition, in Pancreas, Cell Line, Tumor (PMID 32070777)
- [xanthohumol affects mitotic cell cycle process] which results in increased G2/M transition of mitotic cell cycle, in Pancreas, Cell Line, Tumor (PMID 32070777)
- [[xanthohumol co-treated with Resveratrol] affects mitotic cell cycle process] which results in increased G2/M transition of mitotic cell cycle, in Pancreas, Cell Line, Tumor (PMID 32070777)
- xanthohumol affects mitotic cell cycle process, in Pancreas, Cell Line, Tumor (PMID 32070777)
- [xanthohumol co-treated with Resveratrol] affects mitotic cell cycle process, in Pancreas, Cell Line, Tumor (PMID 32070777)
- xanthohumol results in increased negative regulation of cell cycle G2/M phase transition, in Cell Line, Tumor, Nasopharynx (PMID 35229981)
- xanthohumol affects negative regulation of heterotypic cell-cell adhesion, in MCF-7 Cells (PMID 23503627)
- xanthohumol analog results in increased negative regulation of mitotic cell cycle, in Hepatic Stellate Cells, Cell Line, Transformed (PMID 26201061)
- xanthohumol results in decreased negative regulation of mitotic cell cycle, in Thyroid Gland, Cell Line, Tumor (PMID 30240731)
- xanthohumol results in increased negative regulation of mitotic cell cycle, in Larynx, Cell Line, Tumor (PMID 26297991)
- xanthohumol results in increased negative regulation of mitotic cell cycle, in Hepatic Stellate Cells, Cell Line, Transformed (PMID 26201061)
- xanthohumol results in increased negative regulation of mitotic cell cycle, in Lung, Cell Line, Tumor (PMID 27317025)
- xanthohumol affects negative regulation of NF-kappaB transcription factor activity, in MCF-7 Cells (PMID 23503627)
- Acetylcysteine inhibits the reaction [xanthohumol affects plasma membrane organization], in HL-60 Cells (PMID 31629901)
- xanthohumol affects plasma membrane organization, in HL-60 Cells (PMID 31629901)
- [2-(4-morpholinyl)-8-phenyl-4H-1-benzopyran-4-one co-treated with U 0126 co-treated with pyrazolanthrone] inhibits the reaction [xanthohumol results in increased positive regulation of apoptotic process], in Cell Line, Tumor, Nasopharynx (PMID 35229981)
- xanthohumol results in increased positive regulation of apoptotic process, in Cell Line, Tumor, Nasopharynx (PMID 35229981)
- [xanthohumol results in increased positive regulation of JNK cascade] which results in increased positive regulation of apoptotic process, in Cell Line, Tumor, Nasopharynx (PMID 35229981)
- [xanthohumol results in increased regulation of membrane potential] which results in increased positive regulation of apoptotic process, in Cell Line, Tumor, Nasopharynx (PMID 35229981)
- xanthohumol results in decreased positive regulation of glucose import, in MCF-7 Cells (PMID 25719685)
- [xanthohumol results in decreased positive regulation of glucose import] which results in decreased uptake of Deoxyglucose, in MCF-7 Cells (PMID 25719685)
- xanthohumol results in increased positive regulation of JNK cascade, in Cell Line, Tumor, Nasopharynx (PMID 35229981)
- xanthohumol results in increased positive regulation of transcription from RNA polymerase II promoter in response to oxidative stress, in Hep G2 Cells (PMID 26473469)
- xanthohumol affects reactive oxygen species metabolic process, in HL-60 Cells (PMID 31629901)
- [xanthohumol affects reactive oxygen species metabolic process] which results in increased abundance of Reactive Oxygen Species, in HL-60 Cells (PMID 31629901)
- xanthohumol affects regulation of membrane potential, in Cell Line, Tumor, Nasopharynx (PMID 35229981)
- BBC3 protein affects the reaction [xanthohumol results in increased release of cytochrome c from mitochondria], in A549 Cells, Mitochondria (PMID 35259468)
- xanthohumol analog results in increased release of cytochrome c from mitochondria, in Hepatic Stellate Cells, Cell Line, Transformed (PMID 26201061)
- xanthohumol results in increased release of cytochrome c from mitochondria, in Hepatic Stellate Cells, Cell Line, Transformed (PMID 26201061)
- xanthohumol results in increased release of cytochrome c from mitochondria, in A549 Cells, Mitochondria (PMID 35259468)
